[HypCDE]-Fe(CO)(CN)2 (cpd48783) in ModelSEED biochemistry

formula C3H5FeN2OR2S2, charge 3; SMILES *[SH]~[Fe+2](~[CH]#N)(~[CH]#N)(~[CH]#[O+])~[SH]*

MetaCyc HypCDF-Fe-CO-CN2

Formed in:
- 2 HypE-S-cyanate + [HypC/HypD dimer]-Fe-CO <=> [HypCDE]-Fe(CO)(CN)2 (rxn57654)
Consumed in:
- a [NiFe]-hydrogenase large subunit + [HypCDE]-Fe(CO)(CN)2 <=> {[NiFe]-hydrogenase large subunit}-Fe(CO)(CN)2 + a HypCDE trimer (rxn57934)